# VEGFE
Organism: Mus musculus

Receptors in cell-cell communication lists:
Flt1 (Vascular endothelial growth factor receptor 1): listed by Yuzwa 2016